Npr2 mouse PMID:17954614
GO-CAM causal activity model. Organism: Mus musculus.

Activities:
1. activity of Npr2 [PMID 17954614]
   part of: axonogenesis [PMID 17954614]

2. activity of Npr2 [PMID 17954614]
   part of: collateral sprouting [PMID 17954614]

3. activity of Npr2 [PMID 17954614]
   part of: chemical synaptic transmission [PMID 17954614]

4. activity of Prkg1 [PMID 17954614]
   part of: collateral sprouting [PMID 17954614]

Gene products: Npr2, Prkg1